ARHGAP44 (Homo sapiens): relations recorded in Comparative Toxicogenomics Database
This database curates links between chemicals and genes. Its gene-to-gene pairs are inferred by rule, often only because both genes are linked to the same chemical, so the cited papers may not show a direct effect.

ARHGAP44 is affected by 2,3,7,8-tetrachlorodibenzodioxine [PMID 20106945]; 3-methylcholanthrene [PMID 20348232]; Aflatoxin B2 alpha [PMID 30157460]; N(alpha)-methyl-L-tryptophan [PMID 31054353]; aflatoxin B1 [PMID 22100608, 30157460]; aristolochic acid A [PMID 33212167]; benzo[a]pyrene [PMID 20106945, 21632981, 22316170, 26238291, 27901495]; benzo[a]pyrene diol epoxide I [PMID 26238291]; benzo[e]pyrene [PMID 30157460]; bisphenol A [PMID 31601247]; copper(II) sulfate [PMID 19549813]; cyclosporin A [PMID 25562108, 27989131]; cytarabine [PMID 21198554]; doxorubicin [PMID 29803840]; methapyrilene [PMID 30157460]; nickel atom [PMID 25583101]; nickel sulfate [PMID 22714537]; perfluorooctane-1-sulfonic acid [PMID 25812627, 27153767]; perfluorooctanoic acid [PMID 25812627]; quercetin [PMID 21632981]; quinolin-8-ol [PMID 21632981]; valproic acid [PMID 24383497].
ARHGAP44 is in a complex with AHR.